Eva1b (MGI:MGI:1922063)
GO-CAM causal activity model. Organism: Mus musculus.

Annotated activities:
- Eva1b has protein binding; input Znrd2 [PMID 11591653]
Other statements:
- Eva1b has no recorded location [GO_REF:0000015]